Curated chemical-gene interactions, Comparative Toxicogenomics Database
Organism: Homo sapiens

Effects on cell and tissue processes:
- the compound inhibits the reaction [Daunorubicin results in increased apoptotic process], in Blood Cells, HL-60 Cells (PMID 10353256)
- the compound inhibits the reaction [2,5-diaziridinyl-3-(hydroxymethyl)-6-methyl-1,4-benzoquinone analog results in increased positive regulation of apoptotic process], in Lung, Cell Line, Tumor (PMID 26630137)

Compound: N,N'-diphenyl-4-phenylenediamine (MeSH C004845)
